Working model
JNK-mediated Phosphorylation of Paxillin in Adhesion Assembly and  Tension-induced Cell Death by the Adenovirus Death Factor  E4orf4. Nicolas Smadja-Lamère, et al. J Biol Chem. 2008 Dec 5;283(49):34352-34364. PMC2662241, F7

Working model. In light of the data, we propose that E4orf4-Src signaling perturbs tensional homeostasis in tumor cells in part by promoting the sustained activation of a Rho-ROCK pathway controlling both internal cell tension and cell traction forces (cell adhesion on the outside) through the concerted action of myosin II and JNK/Ser-178-paxillin phosphorylation. JNK activation by E4orf4 also involves the contribution of another unknown pathway (gray dotted line). Such chronic activation of the Rho-ROCK-JNK pathway would promote the assembly of atypically enlarged FAs and of robust tensile fibers, leading to a lethal increase in cytoskeletal tension. Deregulation of the balance between cell tension and extracellular matrix rigidity (ECM stiffness) that normally maintains tensional homeostasis would contribute to engage the nonapoptotic cell death pathway induced by E4orf4 through unknown mechanisms. MLC, myosin light chain; MYPT, target subunit of the myosin light chain phosphatase.
